Organism: Clostridium hiranonis DSM 13275
Source: RegPrecise 3
Regulator type: RNA regulatory element
Size: 3 genes in 1 operons
Method: comparative genomics reconstruction; positions are relative to the first gene's start codon

Regulated operons:
- infC-rpmI-rplT. Element: ACAGCAAGTAGAAAT... at -246 (score 35.1). Genes: infC (CLOHIR_01892): Translation initiation factor 3; rpmI (CLOHIR_01893): LSU ribosomal protein L35p; rplT (CLOHIR_01894): LSU ribosomal protein L20p.

Regulon: L20_leader regulon
Biological process: Ribosome biogenesis
Regulator family: RF00558
Regulog: L20_leader - Clostridiaceae
